One subsystem of Yilmaz2016 - Genome scale metabolic model - Caenorhabditis elegans (iCEL1273) (BioModels MODEL1604210000), a genome-scale metabolic model of Caenorhabditis elegans: 9 reactions and 6 genes.

1. Lactaldehyde:NAD+ 1-oxidoreductase
   D-Lactaldehyde + Nicotinamide adenine dinucleotide ⇌ Methylglyoxal + Nicotinamide adenine dinucleotide - reduced + H+  (cytosol)
   Genes: Y39G8B.1

2. ATP:pyruvate,water phosphotransferase
   ATP + Pyruvate + H2O → AMP + Phosphoenolpyruvate + Phosphate + 2 H+  (cytosol)
   Genes: T21C9.6

3. (S)-Malate:NADP+ oxidoreductase(oxaloacetate-decarboxylating)
   L-Malate + Nicotinamide adenine dinucleotide phosphate → Pyruvate + CO2 + Nicotinamide adenine dinucleotide phosphate - reduced  (mitochondria)
   Genes: men-1

4. ATP:pyruvate,water phosphotransferase
   ATP + Pyruvate + H2O → AMP + Phosphoenolpyruvate + Phosphate + 2 H+  (mitochondria)
   Genes: T21C9.6

5. methylglyoxal synthase
   Glyceraldehyde 3-phosphate → Methylglyoxal + Phosphate  (cytosol)
   Genes: unknown gene

6. methylglyoxal synthase
   Dihydroxyacetone phosphate → Methylglyoxal + Phosphate  (cytosol)
   Genes: unknown gene

7. (R)-S-Lactoylglutathione hydrolase
   (R)-S-Lactoylglutathione + H2O → Reduced glutathione + D-Lactate + H+  (mitochondria)
   Genes: Y17G7B.3

8. glyoxalase-1
   Reduced glutathione + Methylglyoxal ⇌ (R)-S-Lactoylglutathione  (mitochondria)
   Genes: glod-4

9. (R)-Lactate:ferricytochrome-c 2-oxidoreductase
   D-Lactate + 2 Ferricytochrome c → Pyruvate + 2 Ferrocytochrome C + 2 H+  (mitochondria)
   Genes: F32D8.12

Subsystem: Pyruvate metabolism